Olfr1373 (MGI:MGI:3031207)
Organism: Mus musculus
Type: Gene Ontology causal activity model

Annotated activities:
- Or2y8 acts causally upstream of or within G protein-coupled receptor signaling pathway [sequence alignment: PMID 14611657]
- Or2y8 acts causally upstream of or within sensory perception of smell [sequence alignment: PMID 14611657]
- Or2y8 has olfactory receptor activity [sequence alignment: PMID 14611657]
Other statements:
- Or2y8 (located in membrane) [sequence alignment: PMID 14611657]